Relations of Homo sapiens NTRK2 in PhosphoSitePlus, through Pathway Commons

NTRK2 changes the state of SHC3 [PMID 11791173, 12006576, 16126371].
NTRK2 controls phosphorylation of KCNA3 [PMID 11812778, 19166614, 26655221]; SHC3 [PMID 11791173, 16126371].